phosphogluconate dehydrogenase [NAD(P)+-dependent, decarboxylating]
EC 1.1.1.351
Class: Oxidoreductases > Acting on the CH-OH group of donors > With NAD+ or NADP+ as acceptor
Systematic name: 6-phospho-D-gluconate:NAD(P)+ 2-oxidoreductase (decarboxylating)

## Reaction
* 6-phospho-D-gluconate + NAD(P)+ = D-ribulose 5-phosphate + CO2 + NAD(P)H + H+

## Reactions in KEGG
* 6-Phospho-D-gluconate + NAD+ <=> D-Ribulose 5-phosphate + CO2 + NADH + H+ (R10221)
* 6-Phospho-D-gluconate + NADP+ <=> D-Ribulose 5-phosphate + CO2 + NADPH + H+ (R01528)

## Substrates
* 6-phospho-D-gluconate; NAD+; NADP+

## Products
* D-ribulose 5-phosphate; CO2; NADH; NADPH; H+

## Comment
* The enzyme participates in the oxidative branch of the pentose phosphate pathway, whose main purpose is to produce reducing power and pentose for biosynthetic reactions. Unlike EC 1.1.1.44, phosphogluconate dehydrogenase (NADP+-dependent, decarboxylating), it is not specific for NADP+ and can accept both cofactors with similar efficiency. cf. EC 1.1.1.343, phosphogluconate dehydrogenase [NAD+-dependent, decarboxylating].

## History
* EC 1.1.1.351 created 2013

## References
* Ben-Bassat A and Goldberg I. Purification and properties of glucose-6-phosphate dehydrogenase (NADP+/NAD+) and 6-phosphogluconate dehydrogenase (NADP+/NAD+) from methanol-grown Pseudomonas C. Biochim Biophys Acta 611:1-10 (1980) PMID:7350909
* Stournaras C et al. 6-phospho-D-gluconate dehydrogenase from Pseudomonas fluorescens. Properties and  subunit structure. Eur J Biochem 130:391-6 (1983) PMID:6402366
* Levy HR et al. Identification of an arginine residue in the dual coenzyme-specific glucose-6-phosphate dehydrogenase from Leuconostoc mesenteroides that plays a key role in binding NADP+ but not NAD+. Arch Biochem Biophys 326:145-51 (1996) PMID:8579362
